Organism: Mus musculus

Ligands in cell-cell communication lists:
1. Folic acid: listed by MEBOCOST; metabolite transporter; PMID 32581311

Receptor: Folr2
Protein name: Folate receptor beta